Schematic showing the underlying mechanisms by which ICS II protects primary-cultured astrocytes against LPS-induced inflammation
Icariside II inhibits lipopolysaccharide-induced inflammation and amyloid production in rat astrocytes by regulating IKK/IκB/NF-κB/BACE1 signaling pathway. Yong Zheng, et al. Acta Pharmacol Sin. 2020 Feb;41(2):154-162. PMC7470889, F7

A schematic showing the underlying mechanisms by which ICS II protects primary-cultured astrocytes against LPS-induced inflammation. ICS II inhibits proinflammatory mediators via regulating the IKK/IκB/NF-κB signaling pathway
